# CLB2-CDC28 kinase complex
Organism: Saccharomyces cerevisiae S288C
Complex Portal accession: CPX-1701
Also called: CDK1-CG22 complex

Cyclin-dependent protein kinase complex required for the control of the cell cycle at the G2/M (mitosis) transition. Mitotic cyclin-CDKs (M-CDKs) regulate accurate chromosome segregation through mitosis. Also plays a role in enhancing double-stranded DNA damage response and repair by targeting the chromatin remodeling factor Fun30.

Properties: CDKs have a two-lobed structure. The amino-terminal lobe contains beta-sheets, the carboxy-terminal lobe is rich in alpha-helices, and the active site is sandwiched in-between. In the cyclin-free, monomeric form the CDK catalytic cleft is closed by a region known as the T-loop, preventing enzymatic activity. Cyclin binding leads to a conformational change, enabling activation of catalytic activity.

Gene Ontology: G2/M transition of mitotic cell cycle (GO:0000086); cyclin-dependent protein serine/threonine kinase activity (GO:0004693); cyclin-dependent protein kinase holoenzyme complex (GO:0000307); cellular response to DNA damage stimulus (GO:0006974)

Components:
CDC28 (Cyclin-dependent kinase 1, UniProt P00546)
CLB2 (G2/mitotic-specific cyclin-2, UniProt P24869)

EC: 2.7.11.22
Evidence: biological system reconstruction evidence based on paralogy evidence used in manual assertion (ECO:0005546)